Possible Homo sapiens genes, matched automatically to the figure's text: MYT1, WEE1, CDC25A, ATR

Caption: Cyclin and cell cycle regulation pathway after treatment of pancreatic cancer cells with celastrol. Example of upregulated genes (red) involved in cell cycle: G1/S checkpoint regulation were P27K1P1, and P18INK4C while among downregulated genes (green) involved in cell cycle: G1/S checkpoint regulation were Cyclin B, Cyclin A, and CDK1. An asterisk (*) indicates that a given gene is represented in the microarray set with multiple probes.
Paper: Celastrol Modulates Multiple Signaling Pathways to Inhibit Proliferation of Pancreatic Cancer via DDIT3 and ATF3 Up-Regulation and RRM2 and MCM4 Down-Regulation. Mahmoud Youns, et al. Onco Targets Ther. 2021;14:3849-3860. PMC8238076, F6
Pathway figure: Celastrol Modulates Multiple Signaling Pathways to Inhibit Proliferation of Pancreatic Cancer via DDIT3 and ATF3 Up-Regulation and RRM2 and MCM4 Down-Regulation
